Pathway figure: Fz activation in PCP and Arm signaling
Paper: Genetic Evidence That Drosophila frizzled Controls Planar Cell Polarity and Armadillo Signaling by a Common Mechanism. Michael Povelones, et al. Genetics. 2005 Dec;171(4):1643-1654. PMC1456092, F6
Candidate Drosophila melanogaster genes, from OCR of the figure and alias matching: Pcp, arm, wg

Caption: Model of Fz activation in PCP and Arm signaling. In the absence of a Wnt ligand, Fz has an intrinsic ability to signal to the PCP pathway. This may occur via a direct interaction with Dsh. When Wg is present, the coreceptor Arr is brought into proximity to Fz, which results in the close apposition of Dsh and Axn. This combination of intracellular components switches the output of Fz from PCP to Arm signaling.
